Curated chemical-gene interactions, Comparative Toxicogenomics Database
Organism: Daphnia magna

Interactions in context:
- [the compound co-treated with sodium bichromate] results in increased expression of ACBD5A mRNA (PMID 21632023)
- [the compound co-treated with sodium bichromate] results in decreased expression of ADH5 mRNA (PMID 21632023)
- [the compound co-treated with sodium bichromate] affects the expression of AMY mRNA (PMID 21632023)
- [the compound co-treated with sodium bichromate] results in decreased expression of ARF1 mRNA (PMID 21632023)
- [the compound co-treated with sodium bichromate] results in increased expression of ARL5A mRNA (PMID 21632023)
- [the compound co-treated with sodium bichromate] results in decreased expression of CBPA1 mRNA (PMID 21632023)
- [the compound co-treated with sodium bichromate] results in increased expression of CCNB mRNA (PMID 21632023)
- [the compound co-treated with sodium bichromate] results in decreased expression of CDASE mRNA (PMID 21632023)
- [the compound co-treated with sodium bichromate] results in increased expression of CDC-48.2 mRNA (PMID 21632023)
- [the compound co-treated with sodium bichromate] results in increased expression of CFD mRNA (PMID 21632023)
- [the compound co-treated with sodium bichromate] results in increased expression of CHMP2B mRNA (PMID 21632023)
- [the compound co-treated with sodium bichromate] results in increased expression of CHT10 mRNA (PMID 21632023)
- [the compound co-treated with sodium bichromate] results in decreased expression of CLCA1 mRNA (PMID 21632023)
- [the compound co-treated with sodium bichromate] results in decreased expression of CLEC-6 mRNA (PMID 21632023)
- [the compound co-treated with sodium bichromate] results in decreased expression of CTSD mRNA (PMID 21632023)
- [the compound co-treated with sodium bichromate] results in decreased expression of DYL mRNA (PMID 21632023)
- [the compound co-treated with sodium bichromate] results in decreased expression of EEF1G mRNA (PMID 21632023)
- [the compound co-treated with sodium bichromate] results in decreased expression of FTCD mRNA (PMID 21632023)
- [the compound co-treated with sodium bichromate] results in decreased expression of GNBP2 mRNA (PMID 21632023)
- [the compound co-treated with sodium bichromate] results in increased expression of GPX3 mRNA (PMID 21632023)
- [the compound co-treated with sodium bichromate] results in increased expression of GSTE5 mRNA (PMID 21632023)
- [the compound co-treated with sodium bichromate] results in increased expression of HEBP2 mRNA (PMID 21632023)
- [the compound co-treated with sodium bichromate] results in decreased expression of HECA mRNA (PMID 21632023)
- [the compound co-treated with sodium bichromate] results in increased expression of HERPUD1 mRNA (PMID 21632023)
- [the compound co-treated with sodium bichromate] results in decreased expression of HGD mRNA (PMID 21632023)
- [the compound co-treated with sodium bichromate] results in increased expression of KMO mRNA (PMID 21632023)
- [the compound co-treated with sodium bichromate] results in decreased expression of LBFABP mRNA (PMID 21632023)
- [the compound co-treated with sodium bichromate] results in decreased expression of LCT mRNA (PMID 21632023)
- [the compound co-treated with sodium bichromate] results in decreased expression of LYZ mRNA (PMID 21632023)
- [the compound co-treated with sodium bichromate] results in increased expression of LYZ mRNA (PMID 21632023)
- [the compound co-treated with sodium bichromate] results in increased expression of MAEL mRNA (PMID 21632023)
- [the compound co-treated with sodium bichromate] results in increased expression of MCEE mRNA (PMID 21632023)
- [the compound co-treated with sodium bichromate] results in decreased expression of MGST1 mRNA (PMID 21632023)
- [the compound co-treated with sodium bichromate] results in increased expression of MT3 mRNA (PMID 21632023)
- [the compound co-treated with sodium bichromate] results in decreased expression of NAS-12 mRNA (PMID 21632023)
- [the compound co-treated with sodium bichromate] results in decreased expression of PDI mRNA (PMID 21632023)
- [the compound co-treated with sodium bichromate] results in decreased expression of PDIA3 mRNA (PMID 21632023)
- [the compound co-treated with sodium bichromate] results in increased expression of PNPLA8 mRNA (PMID 21632023)
- [the compound co-treated with sodium bichromate] results in increased expression of RAB39 mRNA (PMID 21632023)
- [the compound co-treated with sodium bichromate] results in decreased expression of RPN2 mRNA (PMID 21632023)
- [the compound co-treated with sodium bichromate] results in decreased expression of SERPINB10 mRNA (PMID 21632023)
- [the compound co-treated with sodium bichromate] results in increased expression of SGPL1 mRNA (PMID 21632023)
- [the compound co-treated with sodium bichromate] results in increased expression of SLMO mRNA (PMID 21632023)
- [the compound co-treated with sodium bichromate] results in decreased expression of SMOX mRNA (PMID 21632023)
- [the compound co-treated with sodium bichromate] results in increased expression of SPG7 mRNA (PMID 21632023)
- [the compound co-treated with sodium bichromate] results in increased expression of SQSTM1 mRNA (PMID 21632023)
- [the compound co-treated with sodium bichromate] results in increased expression of SURF1 mRNA (PMID 21632023)
- [the compound co-treated with sodium bichromate] results in decreased expression of TREH mRNA (PMID 21632023)
- [the compound co-treated with sodium bichromate] results in decreased expression of UBR5 mRNA (PMID 21632023)
- [the compound co-treated with sodium bichromate] results in decreased expression of VCL mRNA (PMID 21632023)
- [the compound co-treated with sodium bichromate] results in decreased expression of VMO1 mRNA (PMID 21632023)

Compound: Benzo(a)pyrene (MeSH D001564)
